Regulated entity: H2AX
Type: protein
Organism: Homo sapiens
Identifier: P16104
Protein name: Histone H2AX

Curated causal relations that act on it:
1. DZIP3 (E3 ubiquitin-protein ligase DZIP3) up-regulates the activity of H2AX by monoubiquitination at Lys119 (IQAVLLPkKTSATVG).
  Evidence (PMID 18206970; Homo sapiens, HEK-293 cell): 2A-HUB catalyzes monoubiquitination of H2A at lysine 119, functioning as a combinatoric component of the repression machinery required for specific gene regulation programs. Thus, 2A-HUB mediates a selective repression of a specific set of chemokine genes in macrophages, critically modulating migratory responses to TLR activation. H2A monoubiquitination acts to prevent FACT recruitment at the transcriptional promoter region, blocking RNA polymerase II release at the early stage of elongation.
2. ATM (Serine-protein kinase ATM) up-regulates H2AX by phosphorylation at Ser140 (GKKATQAsQEY).
  Evidence (PMID 18158901; Homo sapiens): H2ax interacts with numerous proteins required for dna damage signaling and repair when phosphorylated on ser-140. Phosphorylation of ser-140 (h2ax139ph) in response to ionizing radiation is mediated by both atm and prkdc. Our data showed that h2ax is phosphorylated by uva-activated jnk.
  Evidence (PMID 21690091; Homo sapiens): Upon dna damage, h2ax is phosphorylated by ataxia telangiectasia mutated (atm) and atm-related kinases at serine 139, known as ?_?_?_-H2ax, which serves as a docking site to recruit the mediator of dna damage checkpoint protein 1 (mdc1) to sites of dna damage, named dna damage foci
3. ATR (Serine/threonine-protein kinase ATR) up-regulates the activity of H2AX by phosphorylation at Ser140 (GKKATQAsQEY).
  Evidence (PMID 27442013; Homo sapiens): ATR and ATM also phosphorylate histone H2AX at Ser 139 (gammaH2AX) in response to DNA double-strand breaks (DSBs), which spreads along the DNA up to 200-400 kb and helps in the recruitment of proteins involved in DNA damage repair and checkpoint activation .
4. BAZ1B (Tyrosine-protein kinase BAZ1B) up-regulates H2AX by phosphorylation at Tyr143 (ATQASQEy).
  Evidence (PMID 19092802; Homo sapiens): We show that wstf phosphorylates tyr 142 of h2a.x, and that wstf activity has an important role in regulating several events that are critical for the dna damage response
5. MAPK8 (Mitogen-activated protein kinase 8) up-regulates H2AX by phosphorylation at Ser140 (GKKATQAsQEY).
  Evidence (PMID 19234442; Homo sapiens, kidney): The stress-response kinase jnk1, activated by dna damage and initiating a pro-apoptotic program, has been recently shown to translocate into the nucleus upon activation where it phosphorylates substrates including h2ax s139, an event critical for dna degradation mediated by caspase-activated dnase (cad) in apoptotic cells
6. MAPK9 (Mitogen-activated protein kinase 9) up-regulates H2AX by phosphorylation at Ser140 (GKKATQAsQEY).
  Evidence (PMID 18158901; Homo sapiens): H2ax interacts with numerous proteins required for dna damage signaling and repair when phosphorylated on ser-140. Phosphorylation of ser-140 (h2ax139ph) in response to ionizing radiation is mediated by both atm and prkdc. Our data showed that h2ax is phosphorylated by uva-activated jnk.
7. PLK3 (Serine/threonine-protein kinase PLK3) up-regulates the activity of H2AX by phosphorylation.
  Evidence (PMID 25202016; Homo sapiens): Phosphorylation of H2AX at serine 139 was catalyzed by hyperosmotic stress-induced activation of Plk3. Osmotic stress induced phosphorylation of H2AX by polo like kinase 3 affects cell cycle progression in human corneal epithelial cells. Our results for the first time reveal that hyperosmotic stress-activated Plk3 elicited γH2AX.
8. PRKDC (DNA-dependent protein kinase catalytic subunit) up-regulates H2AX by phosphorylation.
  Evidence (PMID 23620287; Homo sapiens): Dna-dependentprotein_ kinase_ (dna-pk) that phosphorylate h2ax at dsbs
9. RPS6KA3 (Ribosomal protein S6 kinase alpha-3) up-regulates the activity of H2AX by phosphorylation at Ser140 (GKKATQAsQEY), Ser17 (KARAKAKsRSSRAGL).
  Evidence (PMID 21224359; Homo sapiens): Herein, we found that ribosomal S6 kinase 2 (RSK2) directly phosphorylates histone H2AX at Ser139 and also at a newly discovered site, Ser16. Phosphorylated RSK2 and histone H2AX colocalized in the nucleus following EGF treatment, and the phosphorylation of histone H2AX by RSK2 enhanced the stability of histone H2AX and prevented cell transformation induced by EGF.
  Evidence (PMID 21224359; Homo sapiens): Phosphorylated RSK2 and histone H2AX colocalized in the nucleus following EGF treatment, and the phosphorylation of histone H2AX by RSK2 enhanced the stability of histone H2AX and prevented cell transformation induced by EGF. Phosphorylation of H2AX at Ser139 and a new phosphorylation site Ser16 by RSK2 decreases H2AX ubiquitination and inhibits cell transformation.
10. STK4 (Serine/threonine-protein kinase 4) up-regulates the activity of H2AX by phosphorylation at Ser140 (GKKATQAsQEY).
  Evidence (PMID 20921231; Homo sapiens): Western blot and kinase assay results with a mutant S139A H2AX confirmed that MST1 phosphorylates H2AX at Ser-139.
11. VRK1 (Serine/threonine-protein kinase VRK1) up-regulates the activity of H2AX by phosphorylation at Ser140 (GKKATQAsQEY).
  Evidence (PMID 25923214; Homo sapiens): In response to DNA damage induced by ionizing radiation, histone H2AX is phosphorylated in Ser139 by VRK1.
12. SLBP (Histone RNA hairpin-binding protein) increases the expression of H2AX by translation regulation.
  Evidence (PMID 19155325; Homo sapiens, U2-OS cell): Synthesis of mature histone mRNA requires only a single processing reaction: an endonucleolytic cleavage between a conserved stem-loop and a purine-rich downstream element to form the 3' end. The stem-loop binding protein (SLBP) is required for processing, and following processing, histone mRNA is transported to the cytoplasm, where SLBP participates in translation of the histone mRNA We used radiolabeled probes generated by PCR targeting the open reading frame (ORF) to detect histones H2A, H2B, H3, H4, and H1 and used 7SK snRNA as a loading control (Fig. 2A). The abundance of histone H2A, H2B, H3, and H4 mRNAs is reduced to 37% to 70% of control levels in the SLBP knockdown cells when compared to the C2 control.
13. BMI1 (Polycomb complex protein BMI-1) up-regulates the activity of H2AX by ubiquitination.
  Evidence (PMID 26633535; Homo sapiens): In this process, BMI1 ubiquitinates histone H2A and γH2AX, thereby facilitating the repair of double-stranded DNA breaks through stimulating homologous recombination and non-homologous end joining.
14. BRCA1-BARD1 complex (complex: BRCA1, BARD1) up-regulates the activity of H2AX by ubiquitination.
  Evidence (PMID 12485996; in vitro): Strikingly, as well as H2AX, the nucleosome core histones H2A, H2B, H3 and H4 were all ubiquitylated efficiently by BRCA1/BARD1, while the linker histone H1 was not (Figure 3).  Generally, histone proteins are required for compaction of nuclear DNA into chromatin, and their modification is thought to loosen this compaction. Therefore, one might envisage that ubiquitylation of γH2AX by BRCA1/BARD1 at DNA breaks modulates local chromatin packaging to facilitate the action of DNA repair enzymes.
15. RNF8 (E3 ubiquitin-protein ligase RNF8) up-regulates H2AX by ubiquitination.
  Evidence (PMID 18001824; Homo sapiens): Rnf8 can ubiquitylate histone h2a and h2ax,
16. UBE2N (Ubiquitin-conjugating enzyme E2 N) up-regulates H2AX by ubiquitination.
  Evidence (PMID 18077395; Homo sapiens): In an h2ax- and mdc1-dependent manner , rnf8/ubc13 complexes go to sites of dna damage through their fha domain and initiate the synthesis of k63 polyubiquitin chains on chromatin that recruit the brca1 a complex through the uim domains of rap80.
17. NatA (complex: NAA10, NAA15) down-regulates the activity of H2AX by acetylation.
  Evidence (PMID 21351257; Homo sapiens, HCT-116 cell): The human protein N(α)-terminal acetyltransferase A complex (hNatA), composed of the catalytic hNaa10p (hArd1) and auxiliary hNaa15p (hNat1/NATH/Tubedown) subunits, was reported to be important for cell survival and growth of various types of cancer. lack of acetylation by hNatA activated H2A.X and Chk2 in both HCT116 cell lines independent of TP53 status (Fig. 6).
18. EYA1 (Protein phosphatase EYA1) down-regulates H2AX by dephosphorylation at Tyr143 (ATQASQEy).
  Evidence (PMID 20965415; Homo sapiens): Tyr142 is dephosphorylated by the tyr phosphatases eya1 and eya3.
19. EYA3 (Protein phosphatase EYA3) down-regulates H2AX by dephosphorylation at Tyr143 (ATQASQEy).
  Evidence (PMID 20965415; Homo sapiens): Tyr142 is dephosphorylated by the tyr phosphatases eya1 and eya3.
20. PPM1D (Protein phosphatase 1D) down-regulates H2AX by dephosphorylation at Ser140 (GKKATQAsQEY).
  Evidence (PMID 20118229; Homo sapiens): Wild-type p53-induced phosphatase 1 dephosphorylates histone variant gamma-h2ax and suppresses dna double strand break repair. Here, we demonstrate that the wild-type p53-induced phosphatase 1 (wip1) also dephosphorylates gamma-h2ax at serine 139 in vitro and in vivo.
21. KDM4C (Lysine-specific demethylase 4C) represses the expression of H2AX by transcriptional regulation (indirect).
  Evidence (PMID 29207681; Homo sapiens): Knockdown of JMJD2C gene led to the up-regulation of basal γ-H2AX expression. and γ-H2AX together with its phosphorylated C-terminal (Sre residues 139–140, γ-H2AX) are crucial for DNA repair
22. RNF168 (E3 ubiquitin-protein ligase RNF168) acts, with unknown effect, on H2AX by ubiquitination at Lys14 (TGGKARAkAKSRSSR).
  Evidence (PMID 22980979; Homo sapiens): We find that K63 ubiquitin chains are conjugated to RNF168-dependent H2A/H2AX monoubiquitination at K13-15 and not on K118-119.